EC 2.3.1.71: glycine N-benzoyltransferase (BRENDA)
Reaction: benzoyl-CoA + glycine = CoA + hippurate
Class: Transferases > Acyltransferases > Transferring groups other than aminoacyl groups
Synonyms: aralkyl-CoA:glycine N-acyltransferase, benzoyl CoA-amino acid N-acyltransferase, benzoyl-CoA:glycine N-acyltransferase, benzoyltransferase, glycine, GlyAT, glycine N-acyltransferase, GNAT
KEGG pathways: Phenylalanine metabolism
MetaCyc pathways: L-phenylalanine degradation IV (mammalian, via side chain)

Protein:
- Bos taurus, Homo sapiens, Rattus norvegicus [Nandi 1979, Webster 1981, Van der Westhuizen 2000, Krahenbuhl 1997, Kelley 1990, Kelley 1993, Kelley 1994, Krahenbuhl 2000, Kim 1999, van der Sluis 2017]
- GLYAT (Q2KIR7); Bos taurus [Badenhorst 2012]
- GLYAT (Q6IB77); Homo sapiens [Van der Sluis 2013, van der Sluis 2015, Nortje 2015]
- GLYAT (Q6IB77) (isoform Glyat); Homo sapiens [Matsuo 2012]
- Glyat (Q91XE0); Mus musculus [Dempsey 2014]

Reaction and mechanism:
- benzoyl-CoA + glycine = CoA + hippurate (residue Glu226 functions to deprotonate glycine, facilitating nucleophilic attack on the acyl-CoA substrate); Bos taurus [Badenhorst 2012]
- benzoyl-CoA + glycine = CoA + hippurate (sequential reaction mechanism in which the acyl-CoA substrate adds to the enzyme first, glycine adds before CoA leaves and the peptide product dissociates last); Bos taurus [Webster 1981]
- benzoyl-CoA + glycine = CoA + hippurate (sequential two-substrate mechanism); Bos taurus [Van der Westhuizen 2000]

Natural substrates and products:
- enzyme synthesis is induced in response to cholestasis; Rattus norvegicus [Kim 1999]
- benzoyl-CoA + glycine -> CoA + hippurate; Homo sapiens [van der Sluis 2017]

Substrates and products:
- enzyme also shows glycine N-acyltransferase activity, reaction of EC 2.3.1.13. Amino acceptor substrate preference in decreasing order is benzoyl-CoA, butyryl-CoA, hexanoyl-CoA, acetyl-CoA; Mus musculus [Dempsey 2014]
- 3-methylcrotonyl-CoA + glycine -> CoA + N-3-methylcrotonylglycine; Bos taurus [Webster 1981]
- 3-methylcrotonyl-CoA + glycine -> CoA + N-3-methylcrotonylglycine (32% of the activity with benzoyl-CoA); Bos taurus [Nandi 1979]
- 4-aminobenzoyl-CoA + glycine -> CoA + N-(4-aminobenzoyl)glycine; Homo sapiens [Nortje 2015]
- acetyl-CoA + glycine -> CoA + N-acetylglycine; Bos taurus [Webster 1981]
- acetyl-CoA + glycine -> CoA + N-acetylglycine (32% of the activity with benzoyl-CoA); Bos taurus [Nandi 1979]
- benzoyl-CoA + alanine -> CoA + N-benzoylalanine (0.23% of the activity with Gly); Bos taurus [Van der Westhuizen 2000]
- benzoyl-CoA + alanine -> CoA + N-benzoylalanine (5% of the activity with Gly); Homo sapiens [Van der Westhuizen 2000]
- benzoyl-CoA + glutaminic acid -> CoA + N-benzoylglutamic acid; Homo sapiens [Van der Westhuizen 2000]
- benzoyl-CoA + glutaminic acid -> CoA + N-benzoylglutamic acid (0.06% of the activity with Gly); Bos taurus [Van der Westhuizen 2000]
- benzoyl-CoA + glycine -> CoA + N-benzoylglycine; Bos taurus, Homo sapiens, Rattus norvegicus [Nandi 1979, Webster 1981, Van der Westhuizen 2000, Krahenbuhl 1997, Kelley 1990, Kelley 1993, Kelley 1994, Krahenbuhl 2000, Kim 1999, Badenhorst 2012, Van der Sluis 2013, Nortje 2015]
- benzoyl-CoA + glycine -> CoA + N-benzoylglycine (best substrates are benzoyl-CoA as an acyl donor and glycine as acyl acceptor); Homo sapiens [Matsuo 2012]
- benzoyl-CoA + glycine -> CoA + N-benzoylglycine (glycine serves as the best amino donor substrate, and benzoyl-CoA serves as the best the amino acceptor substrate); Mus musculus [Dempsey 2014]
- benzoyl-CoA + glycine ethyl ester -> CoA + N-benzoylglycine ethyl ester; Mus musculus [Dempsey 2014]
- benzoyl-CoA + glycine methyl ester -> CoA + N-benzoylglycine methyl ester; Mus musculus [Dempsey 2014]
- benzoyl-CoA + L-asparagine -> CoA + N-benzoylasparagine; Bos taurus [Nandi 1979]
- benzoyl-CoA + L-asparagine -> CoA + N-benzoylasparagine (1.88% of the activity with Gly); Bos taurus [Van der Westhuizen 2000]
- benzoyl-CoA + L-asparagine -> CoA + N-benzoylasparagine (weak activity); Bos taurus [Webster 1981]
- benzoyl-CoA + L-glutamine -> CoA + N-benzoyl-L-glutamine (24% of the rate with glycine and benzoyl-CoA); Homo sapiens [Matsuo 2012]
- benzoyl-CoA + L-glutamine -> CoA + N-benzoylglutamine (0.52% of the activity with Gly); Bos taurus [Van der Westhuizen 2000]
- benzoyl-CoA + L-glutamine -> CoA + N-benzoylglutamine (weak activity); Bos taurus [Nandi 1979]
- benzoyl-CoA + serine -> CoA + N-benzoylserine (0.03% of the activity with Gly); Bos taurus [Van der Westhuizen 2000]
- benzoyl-CoA + serine -> CoA + N-benzoylserine (0.88% of the activity with Gly); Homo sapiens [Van der Westhuizen 2000]
- heptanoyl-CoA + glycine -> CoA + N-heptanoylglycine (3.9% of the activity with benzoyl-CoA); Bos taurus [Kelley 1993]
- heptanoyl-CoA + glycine -> CoA + N-heptanoylglycine (9.5% of the activity with benzoyl-CoA); Homo sapiens [Kelley 1994]
- indoleacetyl-CoA + glycine -> CoA + N-indoleacetylglycine; Homo sapiens [Kelley 1994]
- isobutyryl-CoA + glycine -> CoA + N-isobutyrylglycine; Bos taurus [Webster 1981]
- isobutyryl-CoA + glycine -> CoA + N-isobutyrylglycine (25% of the activity with benzoyl-CoA); Bos taurus [Nandi 1979]
- isovaleryl-CoA + glycine -> CoA + N-isovalerylglycine; Bos taurus [Webster 1981]
- isovaleryl-CoA + glycine -> CoA + N-isovalerylglycine (103% of the activity with benzoyl-CoA); Bos taurus [Nandi 1979]
- isovaleryl-CoA + glycine -> CoA + N-isovalerylglycine (8.4% of the activity with benzoyl-CoA); Bos taurus [Kelley 1993]
- isovaleryl-CoA + glycine -> CoA + N-isovalerylglycine (9.1% of the activity with benzoyl-CoA); Homo sapiens [Kelley 1994]
- methylmalonyl-CoA + glycine -> CoA + N-methylmalonylglycine; Bos taurus [Nandi 1979]
- n-butyryl-CoA + glycine -> CoA + N-butyrylglycine; Bos taurus [Webster 1981]
- n-butyryl-CoA + glycine -> CoA + N-butyrylglycine (19% of the activity with benzoyl-CoA); Bos taurus [Kelley 1993]
- n-butyryl-CoA + glycine -> CoA + N-butyrylglycine (223% of the activity with benzoyl-CoA); Bos taurus [Nandi 1979]
- n-butyryl-CoA + glycine -> CoA + N-butyrylglycine (28% of the activity with benzoyl-CoA); Homo sapiens [Kelley 1994]
- naphthylacetyl-CoA + glycine -> CoA + N-naphthylacetylglycine; Bos taurus [Kelley 1993]
- phenylacetyl-CoA + glycine -> CoA + N-phenylacetylglycine; Bos taurus [Kelley 1993]
- phenylacetyl-CoA + glycine -> CoA + N-phenylacetylglycine (22% of the rate with glycine and benzoyl-CoA); Homo sapiens [Matsuo 2012]
- phenylacetyl-CoA + L-glutamine -> CoA + N-phenylacetyl-L-glutamine (20% of the rate with glycine and benzoyl-CoA); Homo sapiens [Matsuo 2012]
- propionyl-CoA + glycine -> CoA + N-propionylglycine; Bos taurus [Webster 1981]
- propionyl-CoA + glycine -> CoA + N-propionylglycine (53% of the activity with benzoyl-CoA); Bos taurus [Nandi 1979]
- salicyl-CoA + glycine -> CoA + salicyluric acid; Bos taurus, Homo sapiens [Webster 1981, Kelley 1990, Nortje 2015]
- salicyl-CoA + glycine -> CoA + salicyluric acid (15% of the activity with benzoyl-CoA); Bos taurus [Kelley 1993]
- salicyl-CoA + glycine -> CoA + salicyluric acid (22% of the activity with benzoyl-CoA); Homo sapiens [Kelley 1994]
- salicyl-CoA + glycine -> CoA + salicyluric acid (35% of the activity with benzoyl-CoA); Bos taurus [Nandi 1979]
- tiglyl-CoA + glycine -> CoA + N-tiglylglycine; Bos taurus [Webster 1981]
- tiglyl-CoA + glycine -> CoA + N-tiglylglycine (115% of the activity with benzoyl-CoA); Bos taurus [Nandi 1979]

Inhibitors (-):
- 3'-dephospho-CoA; Bos taurus [Kelley 1990]
- benzoylalanine; Bos taurus [Van der Westhuizen 2000]
- benzoylasparagine; Bos taurus [Van der Westhuizen 2000]
- benzoylglutamic acid; Bos taurus [Van der Westhuizen 2000]
- benzoylglycine; Bos taurus [Van der Westhuizen 2000]
- benzoylserine; Bos taurus [Van der Westhuizen 2000]
- CoA (in absence of KCl, 0.1 mM CoA inhibits activity over 40% irrespective of the concentration of glycine. In presence of KCl, CoA inhibits activity only slightly, less than 10%. In presence of potassium phosphate the inhibition is reduced to less than 2%. 2.5 mM, almost complete inhibition of salt-free enzyme); Bos taurus [Kelley 1990]
- glycolic acid; Mus musculus [Dempsey 2014]
- hippuric acid; Bos taurus [Kelley 1993]
- hippuric acid (competitive with respect to benzoyl-CoA); Bos taurus [Kelley 1990]
- indolacetyl-CoA; Bos taurus [Nandi 1979]
- K+ (100 mM, 50% inhibition); Bos taurus [Kelley 1993]
- K+ (200 mM KCl, 44% inhibition); Bos taurus [Nandi 1979]
- K+ (K+ is a competitive inhibitor for benzoyl-coenzyme A, not a competitive inhibitor for salicylyl-CoA, K+ increases Km-value for glycine 10fold); Bos taurus [Kelley 1990]
- Li+ (110 mM); Bos taurus [Kelley 1990]
- Mg2+; Bos taurus [Webster 1981, Kelley 1990]
- Mg2+ (100 mM MgCl2, 90% inhibition); Bos taurus [Nandi 1979]
- Na+ (110 mM); Bos taurus [Kelley 1990]
- Ni2+; Bos taurus [Webster 1981]
- Ni2+ (10 mM NiCl2, 98% inhibition); Bos taurus [Nandi 1979]
- oleoyl-CoA; Mus musculus [Dempsey 2014]
- p-hydroxymercuribenzoate (1 mM, 24°C, 90% inhibition after 40 min); Bos taurus [Kelley 1993]
- phenylacetyl-CoA; Bos taurus [Nandi 1979]
- potassium phosphate; Bos taurus [Kelley 1990]
- Rb+ (110 mM); Bos taurus [Kelley 1990]
- Zn2+; Bos taurus [Webster 1981]
- Zn2+ (1 mM ZnCl2, 13% inhibition); Bos taurus [Nandi 1979]

Ki:
- 0.03 mM for hippuric acid; Bos taurus [Kelley 1990]
- 0.075 mM for hippuric acid; Bos taurus [Kelley 1993]
- 0.2 mM for benzoylglycine (with variable Gly concentration); Bos taurus [Van der Westhuizen 2000]
- 11.8 mM for benzoylglutamic acid (with variable Gly concentration); Bos taurus [Van der Westhuizen 2000]
- 55.2 mM for benzoylalanine (with variable Gly concentration); Bos taurus [Van der Westhuizen 2000]
- 8.2 mM for benzoylserine (with variable Gly concentration); Bos taurus [Van der Westhuizen 2000]
- 8.6 mM for benzoylasparagine (with variable Gly concentration); Bos taurus [Van der Westhuizen 2000]

IC50:
- 0.021 mM for oleoyl-CoA (pH 8.0, temperature not specified in the publication); Mus musculus [Dempsey 2014]
- 58 mM for glycolic acid (pH 8.0, temperature not specified in the publication); Mus musculus [Dempsey 2014]

KM:
- 0.0016 mM for glycine (wild-type, pH 8.0, 30°C); Bos taurus [Badenhorst 2012]
- 0.002 mM for glycine (recombinant wild-type, pH 8.0, 30°C); Bos taurus [Badenhorst 2012]
- 0.007 mM for glycine (mutant E226Q, pH 8.0, 30°C); Bos taurus [Badenhorst 2012]
- 0.0094 mM for benzoyl-CoA (pH 8.0, temperature not specified in the publication); Mus musculus [Dempsey 2014]
- 0.016 mM for benzoyl-CoA (recombinant wild-type, pH 8.0, 30°C); Bos taurus [Badenhorst 2012]
- 0.016 mM for benzoyl-CoA (wild-type, pH 8.0, 30°C); Bos taurus [Badenhorst 2012]
- 0.018 mM for benzoyl-CoA (mutant E226Q, pH 8.0, 30°C); Bos taurus [Badenhorst 2012]
- 0.021 mM for benzoyl-CoA (mutant K16N, pH 8.0, 37°C); Homo sapiens [Van der Sluis 2013]
- 0.024 mM for benzoyl-CoA (wild-type, pH 8.0, 37°C); Homo sapiens [Van der Sluis 2013]
- 0.028 mM for benzoyl-CoA (mutant S17T, pH 8.0, 37°C); Homo sapiens [Van der Sluis 2013]
- 0.038 mM for benzoyl-CoA (mutant N156S, pH 8.0, 37°C); Homo sapiens [Van der Sluis 2013]
- 0.049 mM for benzoyl-CoA (purified recombinant S156 haplotype, apparent value, random bi-bi (sequential) mechanism, at pH 8.0, temperature not specified in the publication); Homo sapiens [van der Sluis 2017]
- 0.053 mM for benzoyl-CoA (mutant F168L, pH 8.0, 37°C); Homo sapiens [Van der Sluis 2013]
- 0.053 mM for benzoyl-CoA (purified recombinant S156 haplotype, apparent value, ping-pong bi-bi (non-sequential) mechanism, at pH 8.0, temperature not specified in the publication); Homo sapiens [van der Sluis 2017]
- 0.06 mM for benzoyl-CoA (purified recombinant S156 haplotype, apparent value, ordered bi-bi (sequential) mechanism, at pH 8.0, temperature not specified in the publication); Homo sapiens [van der Sluis 2017]
- 0.071 mM for benzoyl-CoA (mutant R131H, pH 8.0, 37°C); Homo sapiens [Van der Sluis 2013]
- 105 mM for benzoyl-CoA (reaction with Gln); Bos taurus [Van der Westhuizen 2000]
- 1148 mM for Glu; Bos taurus [Van der Westhuizen 2000]
- 129 mM for Asn; Bos taurus [Van der Westhuizen 2000]
- 13 mM for benzoyl-CoA; Homo sapiens [Van der Westhuizen 2000]
- 13 mM for benzoyl-CoA (reaction with Gly); Bos taurus [Van der Westhuizen 2000]
- 130 mM for butyryl-CoA; Bos taurus [Nandi 1979]
- 130 mM for L-glutamine; Bos taurus [Nandi 1979]
- 15.2 mM for benzoyl-CoA; Homo sapiens [Van der Westhuizen 2000]
- 15.2 mM for benzoyl-CoA (reaction with Ala); Bos taurus [Van der Westhuizen 2000]
- 157 mM for benzoyl-CoA (reaction with Asn); Bos taurus [Van der Westhuizen 2000]
- 1573 mM for Ala; Bos taurus [Van der Westhuizen 2000]
- 160 mM for benzoyl-CoA (reaction with Gly); Bos taurus [Van der Westhuizen 2000]
- 170 mM for L-asparagine; Bos taurus [Nandi 1979]
- 2 mM for glycine (reaction with benzoyl-CoA or salicylyl-CoA); Bos taurus [Kelley 1990]
- 20 mM for benzoyl-CoA; Bos taurus [Nandi 1979]
- 20 mM for glycine (purified recombinant S156 haplotype, apparent value, random bi-bi (sequential) mechanism, at pH 8.0, temperature not specified in the publication); Homo sapiens [van der Sluis 2017]
- 21 mM for glycine (purified recombinant S156 haplotype, apparent value, ping-pong bi-bi (non-sequential) mechanism, at pH 8.0, temperature not specified in the publication); Homo sapiens [van der Sluis 2017]
- 29 mM for Glycine methyl ester (pH 8.0, temperature not specified in the publication); Mus musculus [Dempsey 2014]
- 3 mM for glycine (reaction with benzoyl-CoA); Bos taurus [Nandi 1979]
- 353 mM for Gln; Bos taurus [Van der Westhuizen 2000]
- 360 mM for methylmalonyl-CoA; Bos taurus [Nandi 1979]
- 41 mM for benzoyl-CoA (reaction with Ala); Bos taurus [Van der Westhuizen 2000]
- 45 mM for benzoyl-CoA (reaction with L-Asn or L-Gln); Bos taurus [Nandi 1979]
- 5 mM for glycine (purified recombinant S156 haplotype, apparent value, ordered bi-bi (sequential) mechanism, at pH 8.0, temperature not specified in the publication); Homo sapiens [van der Sluis 2017]
- 50 mM for glycine (reaction with butyryl-CoA); Bos taurus [Nandi 1979]
- 6 mM for Gly (reaction with benzoyl-CoA); Bos taurus [Kelley 1993]
- 6.1 mM for glycine (pH 8.0, temperature not specified in the publication); Mus musculus [Dempsey 2014]
- 6.2 mM for Gly; Bos taurus [Van der Westhuizen 2000]
- 6.4 mM for Gly; Homo sapiens [Van der Westhuizen 2000]
- 7.6 mM for salicyl-CoA (reaction with salicylyl-CoA); Bos taurus [Kelley 1993]
- 79 mM for glycine (reaction with butyryl-CoA); Bos taurus [Kelley 1993]
- 8 mM for glycine (reaction with salicyl-CoA); Bos taurus [Nandi 1979]
- 9.7 mM for glycine ethyl ester (pH 8.0, temperature not specified in the publication); Mus musculus [Dempsey 2014]
- 997 mM for Ala; Homo sapiens [Van der Westhuizen 2000]
- 998 mM for benzoyl-CoA (reaction with Glu); Bos taurus [Van der Westhuizen 2000]

kcat:
- 0.57 s-1 for glycine ethyl ester (pH 8.0, temperature not specified in the publication); Mus musculus [Dempsey 2014]
- 1 s-1 for Glycine methyl ester (pH 8.0, temperature not specified in the publication); Mus musculus [Dempsey 2014]
- 3.2 s-1 for glycine (pH 8.0, temperature not specified in the publication); Mus musculus [Dempsey 2014]
- 4.2 s-1 for benzoyl-CoA (pH 8.0, temperature not specified in the publication); Mus musculus [Dempsey 2014]

kcat/KM:
- 0.035 mM-1 s-1 for Glycine methyl ester (pH 8.0, temperature not specified in the publication); Mus musculus [Dempsey 2014]
- 0.059 mM-1 s-1 for glycine ethyl ester (pH 8.0, temperature not specified in the publication); Mus musculus [Dempsey 2014]
- 0.52 mM-1 s-1 for glycine (pH 8.0, temperature not specified in the publication); Mus musculus [Dempsey 2014]
- 450 mM-1 s-1 for benzoyl-CoA (pH 8.0, temperature not specified in the publication); Mus musculus [Dempsey 2014]

Specific activity:
- 1 µmol/min/mg; Bos taurus [Kelley 1990]
- 24 µmol/min/mg; Bos taurus [Nandi 1979, Webster 1981]

Expression:
- down-regulated (isoform Glyat expression is suppressed in all hepatocellular carcinomas, but not in other liver diseases. Glyat repression in cancerous cells in the liver is controlled at the transcriptional level); Homo sapiens [Matsuo 2012]

Localisation:
- cytosol; Rattus norvegicus [Kim 1999]
- microsome (enzyme activity shows significant increase between the 1st and 7th day after common bile duct ligation); Rattus norvegicus [Kim 1999]
- mitochondrion; Bos taurus, Rattus norvegicus, Homo sapiens [Nandi 1979, Webster 1981, Krahenbuhl 1997, Kelley 1990, Kelley 1993, Kelley 1994, Krahenbuhl 2000, Matsuo 2012, Badenhorst 2012]
- mitochondrion (enzyme activity shows significant increase between the 1st and 7th day after common bile duct ligation); Rattus norvegicus [Kim 1999]

Source tissue:
- kidney; Bos taurus [Kelley 1993]
- liver; Bos taurus, Homo sapiens, Rattus norvegicus [Nandi 1979, Webster 1981, Van der Westhuizen 2000, Kelley 1990, Kelley 1994, Kim 1999, Badenhorst 2012, van der Sluis 2017]
- liver (enzyme activity is reduced by 66% in bile duct ligation animals); Rattus norvegicus [Krahenbuhl 1997]
- liver (enzyme activity is reduced by approximately 60% in hepatic mitochondria from cirrhotic rats); Rattus norvegicus [Krahenbuhl 2000]

Variants:
- E226Q (about 3fold increase in Km value for lgycine); Bos taurus [Badenhorst 2012]
- E229Q (single nucleotide polymorphism, inactive); Homo sapiens [Van der Sluis 2013]
- F168L (single nucleotide polymorphism, decreased activity compared to wild-type); Homo sapiens [Van der Sluis 2013]
- K16N (single nucleotide polymorphism, enzymic activities similar to wild-type); Homo sapiens [Van der Sluis 2013]
- N156S (single nucleotide polymorphism, more active than wild-type); Homo sapiens [Van der Sluis 2013]
- R131H (single nucleotide polymorphism, enzymic activities similar to wild-type); Homo sapiens [Van der Sluis 2013]
- R199C (single nucleotide polymorphism, inactive); Homo sapiens [Van der Sluis 2013]
- S17T (single nucleotide polymorphism, enzymic activities similar to wild-type); Homo sapiens [Van der Sluis 2013]

Subunits:
- x * 27000, SDS-PAGE; Homo sapiens [Van der Westhuizen 2000]
- x * 34000, calculated; Mus musculus [Dempsey 2014]
- x * 36000, SDS-PAGE; Bos taurus [Van der Westhuizen 2000]
- monomer (1 * 33000, SDS-PAGE); Bos taurus [Nandi 1979, Webster 1981]
- monomer (1 * 34000, SDS-PAGE); Bos taurus [Kelley 1993]

Molecular weight:
- 27000 Da (x * 27000, SDS-PAGE); Homo sapiens [Van der Westhuizen 2000]
- 30500 Da (gel filtration); Homo sapiens [Kelley 1994]
- 32400 Da (sucrose density gradient centrifugation); Bos taurus [Nandi 1979]
- 33000 Da (1 * 33000, SDS-PAGE); Bos taurus [Nandi 1979, Webster 1981]
- 33500 Da (gel filtration); Bos taurus [Kelley 1993]
- 33800 Da (gel filtration); Bos taurus [Nandi 1979]
- 34000 Da (1 * 34000, SDS-PAGE); Bos taurus [Kelley 1993]
- 34000 Da (gel filtration); Bos taurus [Kelley 1990]
- 34000 Da (x * 34000, calculated); Mus musculus [Dempsey 2014]
- 36000 Da (x * 36000, SDS-PAGE); Bos taurus [Van der Westhuizen 2000]

pH optimum:
- for mutant E226Q, activity increases significantly when raising the pH above 8.0, while for wild-type, activity remains more or less stable up to pH 9.0; Bos taurus [Badenhorst 2012]
- 7.5-8.5 (wild-type); Bos taurus [Badenhorst 2012]
- 8.4-8.6; Bos taurus [Nandi 1979, Webster 1981]

Storage:
- -70°C, enzyme retains more than half of its activity after several months; Bos taurus [Nandi 1979]
- 4°C, 3 weeks, enzyme retains about 80% of its initial activity; Bos taurus [Nandi 1979, Webster 1981]

Crystal structure:
- molecular model containing coenzyme A. The inactivity of the R199C variant could be due to the substitution of the highly conserved Arg199 and destabilisation of an alpha-loop-alpha motif which is important for substrate binding; Homo sapiens [Van der Sluis 2013]

Cloning:
- expressed in Escherichia coli; Homo sapiens [van der Sluis 2017]
- expression in Escherichia coli; Homo sapiens, Mus musculus [Van der Sluis 2013, Dempsey 2014]

Purification:
- nickel-affinity column chromatography; Homo sapiens [van der Sluis 2017]
- partial; Homo sapiens [Kelley 1994]

Application:
- medicine (in a small cohort of South African Caucasian individuals, the two most prominent GLYAT haplotypes in all populations analysed, are S156 (70%) and T17S156 (20%). The S156C199 and S156H131 haplotypes, which have a negative effect on the enzyme activity of a recombinant human GLYAT, are detected at very low frequencies. An additional Q61L SNP occurring at a high frequency (12%) was detected); Homo sapiens [van der Sluis 2015]
- medicine (isoform Glyat expression is suppressed in all hepatocellular carcinomas, but not in other liver diseases. Glyat repression in cancerous cells in the liver is controlled at the transcriptional level); Homo sapiens [Matsuo 2012]
- medicine (study to investigate 4-aminobenzoic acid as an alternative glycine conjugation probe. All of the participants were homozygous for increased enzyme activity, but excretion of product 4-amino-N-benzoylglycine varies significantly (16-56%, hippurate ratio)); Homo sapiens [Nortje 2015]

Names used:
- GlyAT; Homo sapiens, Mus musculus [Matsuo 2012, Dempsey 2014, van der Sluis 2017]
- glycine N-acyltransferase; Homo sapiens [van der Sluis 2017]

References:
[Nandi 1979] Nandi, D.L.; Lucas, S.V.; Webster, L.T. Benzoyl-coenzyme A:glycine N-acyltransferase and phenylacetyl-coenzyme A:glycine N-acyltransferase from bovine liver mitochondria. Purification and characterization (1979), J. Biol. Chem., 254, 7230-7237.
[Webster 1981] Webster, L.T. Benzoyl-CoA: amino acid and phenylacetyl-CoA: amino acid N-acyltransferases (1981), Methods Enzymol., 77, 301-308.
[Van der Westhuizen 2000] Van der Westhuizen, F.H.; Pretorius, P.J.; Erasmus, E. The utilization of alanine, glutamic acid, and serine as amino acid substrates for glycine N-acyltransferase (2000), J. Biochem. Mol. Toxicol., 14, 102-109.
[Krahenbuhl 1997] Krahenbuhl, L.; Reichen, J.; Talos, C.; Krahenbuhl, S. Benzoic acid metabolism reflects hepatic mitochondrial function in rats with long-term extrahepatic cholestasis (1997), Hepatology, 25, 278-283.
[Kelley 1990] Kelley, M.; Vessey, D.A. The effects of ions on the conjugation of xenobiotics by the aralkyl-CoA and arylacetyl-CoA N-acyltransferases from bovine liver mitochondria (1990), J. Biochem. Toxicol., 5, 125-135.
[Kelley 1993] Kelley, M.; Vessey, D.A. Isolation and characterization of mitochondrial acyl-CoA: glycine N-acyltransferases from kidney (1993), J. Biochem. Toxicol., 8, 63-69.
[Kelley 1994] Kelley, M.; Vessey, D.A. Characterization of the acyl-CoA:amino acid N-acyltransferases from primate liver mitochondria (1994), J. Biochem. Toxicol., 9, 153-158.
[Krahenbuhl 2000] Krahenbuhl, L.; Ledermann, M.; Lang, C.; Krahenbuhl, S. Relationship between hepatic mitochondrial functions in vivo and in vitro in rats with carbon tetrachloride-induced liver cirrhosis (2000), J. Hepatol., 33, 216-223.
[Kim 1999] Kim, Y.J.; Kim, Y.H. Benzoyltransferase and phenylacetyltransferase activities in cholestatic rat liver induced by common bile duct ligation (1999), J. Biochem. Mol. Biol., 32, 67-71.
[Matsuo 2012] Matsuo, M.; Terai, K.; Kameda, N.; Matsumoto, A.; Kurokawa, Y.; Funase, Y.; Nishikawa, K.; Sugaya, N.; Hiruta, N.; Kishimoto, T. Designation of enzyme activity of glycine-N-acyltransferase family genes and depression of glycine-N-acyltransferase in human hepatocellular carcinoma (2012), Biochem. Biophys. Res. Commun., 420, 901-906.
[Badenhorst 2012] Badenhorst, C.P.; Jooste, M.; van Dijk, A.A. Enzymatic characterization and elucidation of the catalytic mechanism of a recombinant bovine glycine N-acyltransferase (2012), Drug Metab. Dispos., 40, 346-352.
[Van der Sluis 2013] Van der Sluis, R.; Badenhorst, C.; Van der Westhuizen, F.; Van Dijk, A. Characterisation of the influence of genetic variations on the enzyme activity of a recombinant human glycine N-acyltransferase (2013), Gene, 515, 447-453.
[van der Sluis 2015] van der Sluis, R.; Badenhorst, C.P.; Erasmus, E.; van Dyk, E.; van der Westhuizen, F.H.; van Dijk, A.A. Conservation of the coding regions of the glycine N-acyltransferase gene further suggests that glycine conjugation is an essential detoxification pathway (2015), Gene, 571, 126-134.
[Nortje 2015] Nortje, C.; van der Sluis, R.; van Dijk, A.A.; Erasmus, E. The use of p-aminobenzoic acid as a probe substance for the targeted profiling of glycine conjugation (2015), J. Biochem. Mol. Toxicol., 30, 136-147.
[Dempsey 2014] Dempsey, D.R.; Bond, J.D.; Carpenter, A.M.; Rodriguez Ospina, S.; Merkler, D.J. Expression, purification, and characterization of mouse glycine N-acyltransferase in Escherichia coli (2014), Protein Expr. Purif., 97, 23-28.
[van der Sluis 2017] van der Sluis, R.; Ungerer, V.; Nortje, C.; A van Dijk, A.; Erasmus, E. New insights into the catalytic mechanism of human glycine N-acyltransferase (2017), J. Biochem. Mol. Toxicol., 31, e21963 .